L-Ala-gamma-D-Glu-DAP-D-Ala (cpd25966) in ModelSEED biochemistry

formula C18H30N5O9, charge -1, mass 461.0; SMILES C[C@H]([NH3+])C(=O)N[C@H](CCC(=O)N[C@@H](CCC[C@@H]([NH3+])C(=O)[O-])C(=O)N[C@H](C)C(=O)[O-])C(=O)[O-]; InChIKey VFGFFQOPKZHQLZ-MTVMDMGHSA-M

Synonyms: L-Ala-gamma-D-Glu-meso-DAP-D-Ala; L-alanine-gamma-D-glutamate-meso-2,6-diaminoheptanedioate-D-alanine; L-alanyl-D-gamma-glutamyl-meso-2,6-diaminopimeloyl-D-alanine; L-alanyl-gamma-D-glutamyl-meso-2,6-diaminoheptanedioyl-D-alanine; L-alanyl-gamma-D-glutamyl-meso-2,6-diaminopimeloyl-D-alanine

MetaCyc CPD0-1082

Formed in:
- H2O [inside] + ATP [inside] + L-Ala-gamma-D-Glu-DAP-D-Ala [outside] => ADP [inside] + Phosphate [inside] + H+ [inside] + L-Ala-gamma-D-Glu-DAP-D-Ala [inside] (rxn18655, EC 3.6.3.23)
- H2O + GlcNAc-1,6-anhMurNAc-L-Ala-gamma-D-Glu-DAP-D-Ala <=> N-acetyl-beta-D-glucosamine(anhydrous)-N-acetylmuramate + L-Ala-gamma-D-Glu-DAP-D-Ala (rxn26147, EC 3.5.1.28)
Consumed in:
- H2O + L-Ala-gamma-D-Glu-DAP-D-Ala <=> D-Alanine + L-Ala-gamma-D-Glu-Dap (rxn26150, EC 3.4.17.13)
- ATP + UDP-MurNAc + L-Ala-gamma-D-Glu-DAP-D-Ala <=> ADP + Phosphate + H+ + UDP-N-acetylmuramoyl-L-Ala-D-gamma-Glu-6-carboxy-L-Lys-D-Ala (rxn42183)